Kinetic measurements of one enzymatic reaction
Bacillus halodurans: 4-hydroxybenzoyl-CoA thioesterase (EC 3.1.2.23), BH1999 (Q9KBC9). Source: The BH1999 protein of Bacillus halodurans C-125 is gentisyl-coenzyme A thioesterase (PMID 14702308).
  - forward direction; rate law Michaelis-Menten; recombinant; pH 7.5, 25 °C; kcat/Km(Hexanoyl-CoA) 280 M^-1 s^-1, kcat 0.13 ± 0.01 s^-1, concentration(unknown compound) 7.5e-06 M, Km(Hexanoyl-CoA) 0.00046 ± 5e-05 M
Escherichia coli: Thiolester hydrolases (EC 3.1.2), entH (P0A8Y8). Source: In vitro kinetic analysis of substrate specificity in enterobactin biosynthetic lower pathway enzymes provides insight into the biochemical function of the hot dog-fold thioesterase EntH (PMID 19119850).
  - forward direction; rate law Michaelis-Menten; recombinant; pH 7.5, 25 °C; kcat 0.058 ± 0.001 s^-1, Km(Hexanoyl-CoA) 0.00035 ± 9e-05 M
Homo sapiens: palmitoyl-CoA hydrolase (EC 3.1.2.2), THEM4 (Q5T1C6). Source: The Akt C-terminal modulator protein is an acyl-CoA thioesterase of the Hotdog-Fold family (PMID 19453107).
  - forward direction
  values for mutant delta39 C-terminal His6-tag, pH 7.5, 25.0 °C: Km(Hexanoyl-CoA) 1.3e-05 M, kcat(Hexanoyl-CoA) 1.2 s^-1, kcat/Km(Hexanoyl-CoA) 9.4e+04 M^-1 s^-1
Homo sapiens: acyl-CoA hydrolase (EC 3.1.2.20), ACOT13 (Q9NPJ3). Source: The mechanisms of human hotdog-fold thioesterase 2 (hTHEM2) substrate recognition and catalysis illuminated by a structure and function based analysis (PMID 19170545).
  - forward direction; rate law Michaelis-Menten; recombinant; pH 7.5, 25 °C; kcat/Km(Hexanoyl-CoA) 310 M^-1 s^-1, kcat 0.022 ± 0.001 s^-1, Km(Hexanoyl-CoA) 7e-05 ± 6e-06 M
Mus musculus: Thiolester hydrolases (EC 3.1.2), Acot13 (Q9CQR4). Source: Thioesterase superfamily member 2 (Them2)/acyl-CoA thioesterase 13 (Acot13): a homotetrameric hotdog fold thioesterase with selectivity for long-chain fatty acyl-CoAs (PMID 19405909).
  - forward direction; rate law Michaelis-Menten; recombinant; pH 7.5, 37 °C; Km(Hexanoyl-CoA) 0.0001382 M, kcat 0.03 s^-1, concentration(Hexanoyl-CoA) 0 to 0.0001 M, kcat/Km(Hexanoyl-CoA) 220 M^-1 s^-1, Vmax 4.967e-07 mol s^-1 g^-1
Mus musculus: palmitoyl-CoA hydrolase (EC 3.1.2.2), Acot5 (Q6Q2Z6). Source: Molecular cloning and characterization of two mouse peroxisome proliferator-activated receptor alpha (PPARalpha)-regulated peroxisomal acyl-CoA thioesterases (PMID 15007068).
  - forward direction; tissue liver; recombinant; pH 7.4; Vmax 3.833e-06 mol s^-1 g^-1, concentration(Hexanoyl-CoA) 0 to 2.5e-05 M, Km(Hexanoyl-CoA) 2.84e-05 M
Mus musculus: palmitoyl-CoA hydrolase (EC 3.1.2.2), Acot3 (Q9QYR7). Source: Molecular cloning and characterization of two mouse peroxisome proliferator-activated receptor alpha (PPARalpha)-regulated peroxisomal acyl-CoA thioesterases (PMID 15007068).
  - forward direction; tissue liver; recombinant; pH 7.4; Km(Hexanoyl-CoA) 1.09e-05 M, Vmax 3.333e-07 mol s^-1 g^-1, concentration(Hexanoyl-CoA) 0 to 2.5e-05 M
Rattus norvegicus: acetyl-CoA hydrolase (EC 3.1.2.1). Source: Acetyl-coenzyme A deacylase activity in liver is not an artifact. Subcellular distribution and substrate specificity of acetyl-coenzyme A deacylase activities  in rat liver (PMID 34392).
  - forward direction; tissue liver; specific enz. activity 1.833e-08 ± 6.667e-09 mol s^-1 g^-1, concentration(Hexanoyl-CoA) 0.0005 M
  - forward direction; tissue liver; specific enz. activity 1.017e-07 ± 1.167e-08 mol s^-1 g^-1, concentration(Hexanoyl-CoA) 0.0005 M

Reaction: H2O + Hexanoyl-CoA <-> Coenzyme A + Hexanoate (SABIO-RK)
MetaNetX Reaction: MNXR99139
Rhea Reaction: 40115